Protein ubiquitination in Pan paniscus (Pygmy chimpanzee) (Bonobo)

Class: Protein modification

Member: E3 ubiquitin-protein ligase RING1, gene RING1, UniProt A1YFY1, EC 2.3.2.27
  S-ubiquitinyl-[E2 ubiquitin-conjugating enzyme]-L-cysteine + [acceptor protein]-L-lysine = [E2 ubiquitin-conjugating enzyme]-L-cysteine + N(6)-ubiquitinyl-[acceptor protein]-L-lysine.
  Location: Nucleus speckle
  Function: Constitutes one of the E3 ubiquitin-protein ligases that mediate monoubiquitination of 'Lys-119' of histone H2A, thereby playing a central role in histone code and gene regulation. H2A 'Lys-119' ubiquitination gives a specific tag for epigenetic transcriptional repression and participates in X chromosome inactivation of female mammals. Essential component of a Polycomb group (PcG) multiprotein PRC1-like complex, a complex class required to maintain the transcriptionally repressive state of many genes, including Hox genes, throughout development. PcG PRC1 complex acts via chromatin remodeling and modification of histones, rendering chromatin heritably changed in its expressibility. Compared to RNF2/RING2, it does not have the main E3 ubiquitin ligase activity on histone H2A, and it may rather act as a modulator of RNF2/RING2 activity (By similarity).
Member: Tripartite motif-containing protein 5, gene TRIM5, UniProt Q1ACD8, EC 2.3.2.27
  S-ubiquitinyl-[E2 ubiquitin-conjugating enzyme]-L-cysteine + [acceptor protein]-L-lysine = [E2 ubiquitin-conjugating enzyme]-L-cysteine + N(6)-ubiquitinyl-[acceptor protein]-L-lysine.
  Location: Cytoplasm. Nucleus
  Function: Capsid-specific restriction factor that prevents infection from non-host-adapted retroviruses. Blocks viral replication early in the life cycle, after viral entry but before reverse transcription. In addition to acting as a capsid-specific restriction factor, also acts as a pattern recognition receptor that activates innate immune signaling in response to the retroviral capsid lattice. Binding to the viral capsid triggers its E3 ubiquitin ligase activity, and in concert with the heterodimeric ubiquitin conjugating enzyme complex UBE2V1-UBE2N (also known as UBC13-UEV1A complex) generates 'Lys-63'-linked polyubiquitin chains, which in turn are catalysts in the autophosphorylation of the MAP3K7/TAK1 complex (includes TAK1, TAB2, and TAB3). Activation of the MAP3K7/TAK1 complex by autophosphorylation results in the induction and expression of NF-kappa-B and MAPK-responsive inflammatory genes, thereby leading to an innate immune response in the infected cell. Plays a role in regulating autophagy through activation of autophagy regulator BECN1 by causing its dissociation from its inhibitors BCL2 and TAB2.
